# 4 TMS TMEM179 (TMEM179)
Organism: Homo sapiens
Source: TCDB, family

Members (2):
- TMEM179, TMEM179B